Pathway figure: Classical Food Quality Attributes and the Metabolic Profile of Cambuci, a Native Brazilian Atlantic Rainforest Fruit
Paper: Classical Food Quality Attributes and the Metabolic Profile of Cambuci, a Native Brazilian Atlantic Rainforest Fruit. Poliana Cristina Spricigo, et al. Molecules. 2021 Jun;26(12):3613. PMC8231640, F3

Caption: Pictorial representation of general metabolic cambuci pathways based on a pathway analysis. Cambuci metabolites are highlighted in an orange background with their average amounts, and their associated metabolisms are numbered by their impact factor order. The top five relevant pathways according to the –log (p) impact factors are marked with *. ADP: adenosine diphosphate, UDP: uridine diphosphate, GDP guanine diphosphate.
